Pathway: tetrahydrofolate interconversion
Organism: Streptococcus uberis (strain ATCC BAA-854 / 0140J)

Class: One-carbon metabolism

Member: Formate--tetrahydrofolate ligase, gene fhs (SUB0942), UniProt B9DS83, EC 6.3.4.3
  (6S)-5,6,7,8-tetrahydrofolate + formate + ATP = (6R)-10-formyltetrahydrofolate + ADP + phosphate [RHEA:20221]
  Evidence for the pathway: by sequence model
Member: Bifunctional protein FolD, gene folD (SUB1277), UniProt B9DUU0, EC 1.5.1.5, 3.5.4.9
  (6R)-5,10-methylene-5,6,7,8-tetrahydrofolate + NADP(+) = (6R)-5,10-methenyltetrahydrofolate + NADPH [RHEA:22812]
  (6R)-5,10-methenyltetrahydrofolate + H2O = (6R)-10-formyltetrahydrofolate + H(+) [RHEA:23700]
  Evidence for the pathway: by sequence model
Member: Serine hydroxymethyltransferase, gene glyA (SUB0874), UniProt B9DS48, EC 2.1.2.1
  (6R)-5,10-methylene-5,6,7,8-tetrahydrofolate + glycine + H2O = (6S)-5,6,7,8-tetrahydrofolate + L-serine [RHEA:15481]
  Cofactors: pyridoxal 5'-phosphate
  Location: Cytoplasm
  Evidence for the pathway: by sequence model
